3-hydroxyicosanoyl-CoA (Homo sapiens): relations recorded in Recon X
These relations were computed from reaction records, so a cited paper may support only one of the underlying steps.

3-hydroxyicosanoyl-CoA is produced from 3-oxoicosanoyl-CoA [PMID 10479480].
3-hydroxyicosanoyl-CoA is used to produce 3-oxoicosanoyl-CoA [PMID 10479480].